Type: metabolite

Targets:
- GPR183 [GPR183] (agonist, full agonist, selective; pEC50 8.1-9.8; human; PMID 21796211, 21796212)
- GPR183 [GPR183] (agonist, full agonist; pIC50 7.2-9.6; human; PMID 21796211, 21796212)

Ligand: 7α,25-dihydroxycholesterol